sabcomeline
organism not stated, Comparative Toxicogenomics Database, MeSH C109640

Interactions in context:
- sabcomeline binds to and results in increased activity of CHRM1 protein (PMID 11181912)
